Organism: Canis lupus familiaris
Source: PhosphoSitePlus kinase-substrate dataset
Notation: residue and position, then seven residues on each side, with modifiable residues in lower case

Substrates (1):
- DES (desmin): S32 PLGsPLGsPVFPRAG in Filament_head (in vivo, human kinase); S28 AGGFPLGsPLGsPVF in Filament_head (in vivo, human kinase)

Kinase: GSK3B (glycogen synthase kinase 3 beta)
